Curated chemical-gene interactions, Comparative Toxicogenomics Database
Organism: Rattus norvegicus

Effects on cell and tissue processes:
- [Dronabinol results in increased chemosensory behavior] which results in increased susceptibility to the compound (PMID 26875756)

Compound: (4-methyl-1-naphthyl)-(1-pentylindol-3-yl)methanone (MeSH C587938)
